Lipoprotein biosynthesis (diacylglyceryl transfer) in Xylella fastidiosa (strain 9a5c)

Class: Protein modification

Member: Phosphatidylglycerol--prolipoprotein diacylglyceryl transferase, gene lgt (XF_2333), UniProt Q9PB12, EC 2.5.1.145
  L-cysteinyl-[prolipoprotein] + a 1,2-diacyl-sn-glycero-3-phospho-(1'-sn-glycerol) = an S-1,2-diacyl-sn-glyceryl-L-cysteinyl-[prolipoprotein] + sn-glycerol 1-phosphate + H(+) [RHEA:56712]
  Location: Cell inner membrane; Multi-pass membrane protein
  Function: Catalyzes the transfer of the diacylglyceryl group from phosphatidylglycerol to the sulfhydryl group of the N-terminal cysteine of a prolipoprotein, the first step in the formation of mature lipoproteins.
  Evidence for the pathway: by sequence model
